Dibenzo-p-dioxin (cpd04866) in ModelSEED biochemistry

formula C12H8O2, charge 0, mass 184.0; SMILES c1ccc2c(c1)Oc1ccccc1O2; InChIKey NFBOHOGPQUYFRF-UHFFFAOYSA-N

Synonyms: dibenzo[1,4]dioxin; dibenzo[1,4]dioxine; dibenzo[b,e][1,4]dioxin; dibenzo[b,e][1,4]dioxine; dibenzo[b,e]dioxin; dibenzodioxin; diphenylene dioxide; oxanthrene

KEGG C07732; MetaCyc CPD-922; ChEBI 28891

Consumed in:
- NADH + O2 + H+ + Dibenzo-p-dioxin => NAD + 2,2',3-Trihydroxydiphenylether (rxn03739, EC 1.14.12.-)
- NADH + O2 + H+ + Dibenzo-p-dioxin => NAD + 4,4a-dihydroxy-dihydro-dibenzo-p-dioxin (rxn20765, EC 1.14.12.-)